# Hivep2 (human immunodeficiency virus type I enhancer binding protein 2)

Organism: Mus musculus
Source: TRRUST v2
Content: regulatory links found by sentence-based text mining and checked by hand

Activated targets (2):
- Bglap2 (bone gamma-carboxyglutamate protein 2): PMID 17311925
- Pparg (peroxisome proliferator activated receptor gamma): PMID 16580992
